Reaction: XTP pyrophosphohydrolase
KEGG reaction R02720
Also called: XTP diphosphohydrolase (diphosphate-forming)

Equation:
XTP + H2O <=> Xanthosine 5'-phosphate + Diphosphate

Compounds:
- H2O (C00001, H2O)
- Diphosphate (C00013, H4P2O7)
- Xanthosine 5'-phosphate (C00655, C10H13N4O9P)
- XTP (C00700, C10H15N4O15P3)

Substrate-product pairs:
- Xanthosine 5'-phosphate / XTP (RC00002)

Pathways:
- Purine metabolism (map00230)
- Metabolic pathways (map01100)
- Nucleotide metabolism (map01232)

Enzymes:
- XTP/dITP diphosphatase (EC 3.6.1.66)
- (EC 3.6.1.-)

Orthologs:
- XTP/dITP diphosphohydrolase (rdgB, ITPA, K01519): human ITPA; budding yeast HAM1; Arabidopsis AT4G13720; E. coli rdgB

Cross-references:
- RHEA: 28613
